Level of organisation: Cellular
Organ: blood plasma
Component: process hormone secretion (GO:0046879), object gonadotropin releasing neuron (CL:0011111), action increased
Upstream events: Reduction, the ratio of 17beta-estradiol/11-Keto Testosterone in plasma; Increased, secretion of GnRH from hypothalamus
Downstream events: Increased, estradiol (E2) production in ovaries
Taxa (evidence): mammals (moderate)
Life stages: Adult, reproductively mature (moderate), Juvenile (moderate)
Sex: Unspecific (high)

Name: Increase, Gonadotropins concentration in plasma
Key event 2137, AOP-Wiki

Part of:
- Androgen receptor agonism leading to reproduction dysfunction （in zebrafish） (AOP 496, as key event)
- Activation, estrogen receptor alpha leads to persistent vaginal cornification via increased kisspeptin release (AOP 623, as key event)
- Activation, estrogen receptor alpha leads to increased uterine weight via earlier proliferation of cells of the uterine lining (AOP 637, as key event)
- Activation, estrogen receptor alpha leads to precocious puberty via increased kisspeptin release (AOP 639, as key event)
- Activation, estrogen receptor alpha leads to decreased fertility via prolonged estrus cycle (AOP 640, as key event)

How it works:
This Key Event represents increased gonadotropin levels in plasma. Gonadotropins are hormones in mammals that cue development of reproductive organs to maturity (Casarini and Simoni 2021; Howard 2021) and the different phases of the estrus cycle in rodents (Uenoyama et al. 2021). Gonadotropins are composed of two subunits: a 90-100 amino acid alpha subunit that is identical for all gonadotropins for a species, and a 105-150 amino acid beta subunit that are unique to each gonadotropin but exhibit large similarities in order to interact with alpha subunits (Cahoreau et al 2015). Follicle-stimulating hormone (FSH) and Luteinizing hormone (LH) are two gonadotropins released from the anterior pituitary gland (Howard 2021) resulting in increased gonadotropin concentrations in plasma.

How it is measured or detected:
Gonadotropin levels are generally measured from blood or urine samples by immunoassay or Western blotting, with immunoassay the preferred technique. Studies that utilized immunoassay include (Adachi et al. 2007; Clarkson et al. 2008; Wang et al. 2014; Zhou et al. 2023). Commercial ELISA kits are available for Luteinizing hormone (e.g. Abcam AB303746 (human); Aviva OKCA00156 (mouse); ThermoFisher EHLH (human)) and Follicle-stimulating hormone (e.g. ThermoFisher EH202RB (human); ALPCO 11-FSHHU-E01 (human); ENZO ENZ-KIT108 (human). Mention of trade names or commercial products does not constitute endorsement or recommendation for use.
Real time PCR can be used to measure gonadotropin transcript abundance, which is an indirect – and only semi-quantitative indicator of gonadotropin hormone levels. Since gonadotropins share a common alpha subunit, focus is generally on the beta subunit (studies that utilized this approach include Schirman-Hildesheim et al. 2008; Bo et al. 2022; Oride et al. 2023).

Taxonomic applicability:
Life Stage: Adult, reproductively mature, juveniles.
Sex: Applies to both males and females as both sexes require gonadotropin signalling for hormone pathways.
Taxonomic: Primarily studied in laboratory rodents and humans. Plausible for most mammals due to conserved hormone pathways regulating hypothalamus-pituitary-gonadal axis processes. Gonadotropins widespread among vertebrates, including fish, amphibians, reptiles, birds, and mammals (Hollander-Cohen et al. 2021).

References:
Adachi S, Yamada S, Takatsu Y, Matsui H, Kinoshita M, Takase K, Sugiura H, Ohtaki T, Matsumoto H, Uenoyama Y, Tsukamura H, Inoue K, Maeda K. 2007. Involvement of anteroventral periventricular metastin/kisspeptin neurons in estrogen positive feedback action on luteinizing hormone release in female rats. Journal of Reproduction and Development 53(2):367-378.
Bo T, Liu M, Tang L, Lv J, Wen J, Wang D. 2022. Effects of High-Fat Diet During Childhood on Precocious Puberty and Gut Microbiota in Mice. Frontiers in Microbiology 13: 930747.
Cahoreau C, Klett D, Combarnous Y. 2015. Structure-function relationships of glycoprotein hormones and their subunits' ancestors. Frontiers in Endocrinology 6: 26.
Casarini, L. and Simoni M. 2021. Recent advances in understanding gonadotropin signaling. Faculty Reviews 10: 41.
Clarkson J, d’Anglemont de Tassigny X, Moreno AS, Colledge WH, Herbison AE. 2008. Kisspeptin–GPR54 signaling is essential for preovulatory gonadotropin-releasing hormone neuron activation and the luteinizing hormone surge. Journal of Neuroscience 28(35): 8691–8697.
Hollander-Cohen L, Golan M, Levavi-Sivan B. 2021. Differential Regulation of Gonadotropins as Revealed by Transcriptomes of Distinct LH and FSH Cells of Fish Pituitary. International Journal of Molecular Sciences 22(12): 6478.
Howard, S.R. 2021. Interpretation of reproductive hormones before, during and after the pubertal transition—identifying health and disordered puberty. Clinical Endocrinolology 95: 702-715.
Oride A, Kanasaki H, Tumurbaatar T, Tumurgan Z, Okada H, Cairang Z, Satoru K. 2023. Impact of Ovariectomy on the Anterior Pituitary Gland in Female Rats. International Journal of Endocrinology 3143347.
Schirman-Hildesheim TD, Gershon E, Litichever N, Galiani D, Ben-Aroya N, Dekel N, Koch Y. 2008. Local production of the gonadotropic hormones in the rat ovary. Molecular and Cellular Endocrinology 282(1-2): 32-38.
Wang X, Chang F, Bai Y, Chen F, Zhang J, Chen L. 2014. Bisphenol A enhances kisspeptin neurons in anteroventral periventricular nucleus of female mice. Journal of Endocrinology 28(35): 201-213.
Zhou L, Ren Y, Li D, Zhou W, Li C, Wang Q, Yang X. 2023. Timosaponin AIII attenuates precocious puberty in mice through downregulating the hypothalamic-pituitary-gonadal axis. Acta Biochimica Polonica 70(1): 183-190.
NOTE: Italics indicate edits from John Frisch January 2026. A full list of updates can be found in the Change Log on the View History page.